GSX2: pathway-derived functional interactions
Reactome functional interaction network. Organism: Homo sapiens.

GSX2 is acted on by [expression control] CTBP2.